Molecular regulation of the HBP and O-GlcNAc modification
O-linked β-N-acetylglucosamine modification in diabetic foot ulcer pathogenesis. Bingxue Qi, et al. Burns Trauma. 2025;13(NA). PMC12459248, F1

The molecular regulation of the HBP and O-GlcNAc modification. (a) the HBP is a minor branch of glycolysis, where glucose is converted to F-6P through the initial steps shared with glycolysis. Under normal conditions, 2%–5% of glucose is shunted into the HBP. Glucose is rapidly phosphorylated to G-6P by hexokinase and then isomerized to F-6P. The rate-limiting step of HBP involves the conversion of glutamine and F-6P into GlcN-6P by GFAT. Subsequent reactions include the formation of GlcNAc-6P and GlcNAc-1P, culminating in the production of UDP-GlcNAc. UDP-GlcNAc is used by OGT to attach GlcNAc to Ser or Thr residues on proteins, forming O-GlcNAc glycosylation. OGA reverses this modification. GlcNAc can re-enter the HBP via a recycling pathway mediated by NAGK. (b) O-GlcNAc modification is regulated by OGT and OGA, which add and remove GlcNAc, respectively. OGT has three isoforms: ncOGT, mOGT, and sOGT, differing in their TPR domain length but sharing common catalytic and phospholipid-binding domains. mOGT has a unique MTS. OGA has two isoforms, OGA-L and OGA-S, sharing the same N-terminal hydrolase domain and OGT binding region, but OGA-S lacks the C-terminal HAT-like domain and part of the stalk domain found in OGA-L. HBP hexosamine biosynthetic pathway, G-6P glucose-6-phosphate, F-6P fructose-6- phosphate, GlcN-6P glutamate and glucosamine-6-phosphate, GFAT glutamine fructose-6-phosphate aminotransferase, GNPNAT glucosamine-phosphate N-acetyltransferase, PGM3 phosphoglucomutase 3, GlcNAc-6P p N-acetylglucosamine-6-phosphate, GlcNAc-1P N-acetylglucosamine-1-phosphate, UAP1 uDP-N-acetylglucosamine pyrophosphorylase 1, PPi pyrophosphate, OGT o-GlcNAc transferase, OGA o-GlcNAcase, Ser serine, Thr threonine, NAGK N-acetylglucosamine kinase, ncOGT nucleocytoplasmic OGT, mOGT mitochondrial OGT; sOGT short OGT, TPR Tetratricopeptide repeat, CDI and CDII Carboxy-terminal (C-terminal) catalytic, PPO phosphoinositide-binding domains, MTS mitochondrial targeting sequence, OGA-L long OGA isoforms, OGA-S short OGA isoforms, HAT-like histone acetyltransferase-like

Possible Homo sapiens genes, matched automatically to the figure's text: NAGK, PGM3, UAP1, OGT, OGA, TPR, CD2
